Organism: Hevea brasiliensis (Para rubber tree) (Siphonia brasiliensis)

Sub-pathway: geranyl diphosphate from dimethylallyl diphosphate and isopentenyl diphosphate
Step 1 of 1: Geranylgeranyl pyrophosphate synthase, chloroplastic, gene GGPS, UniProt Q94ID7, EC 2.5.1.-, 2.5.1.1, 2.5.1.29, 2.5.1.10
  isopentenyl diphosphate + dimethylallyl diphosphate = (2E)-geranyl diphosphate + diphosphate [RHEA:22408]
  isopentenyl diphosphate + (2E)-geranyl diphosphate = (2E,6E)-farnesyl diphosphate + diphosphate [RHEA:19361]
  isopentenyl diphosphate + (2E,6E)-farnesyl diphosphate = (2E,6E,10E)-geranylgeranyl diphosphate + diphosphate [RHEA:17653]
  Cofactors: Mg(2+)
  Location: Plastid, chloroplast

Pathway: geranyl diphosphate biosynthesis (isoprenoid biosynthesis) in Hevea brasiliensis (Para rubber tree) (Siphonia brasiliensis).
